SynGO synapse annotation of PTPRS
GO-CAM causal activity model. Organism: Homo sapiens.
Rationale: Slitrks interact with PTPRS. Knock-down of PTPRS reduces excitatory synapse formation. 19/2/2018 Pim - PTPRS is a known presynaptic protein (see ticket #2246). It is shown to mediate cell-cell adhesion with SLITRK1,2,3 in a cell-adhesion assay (Fig.4A+B). SLITRK1,2,3 expressed in HEKcells is able to induce PTPRS mediated clustering of presynaptic (Synapsin1, VGLUT1, GAD67) but not postsynaptic (PSD-95) markers (Fig.4C+D). Note that PTPRS KD interferes with presynaptic differentiation by SLITRK1 and SLITRK2 of Glutamatergic synapses only.. Experimental description: Methods Artificial synapse-formation assays, cell-adhesion assays, and cell surface labeling assays were performed with HEK293T cells as previously described (22, 30). (ref.) Primary rat hippocampal neurons were cultured from E18 embryos. Overexpressed proteins: - "pCDNA1-Slitrk3 encodes full-length mouse Slitrk3" - "pGW1-Slitrk3 encodes full-length human Slitrk3" - "pCMV5-Slitrk4 encodes full-length human Slitrk4" - "pCMV5-Slitrk5 encodes full-length Slitrk5" (species not mentioned) - "pCMV5-Slitrk1-monomeric Venus (mVenus) encodes full-length human Slitrk1" - "pCMV5-Slitrk2-mVenus encodes full-length human Slitrk2" - human PTP-δ-Ecto (NM_002839, aa 21-1174) (traced back to PMID:20139422) - human PTP-σ-Ecto (NM_130854, aa 30-1167) (traced back to PMID:20139422) - Selected human species based on the overexpressed PTPRS in the cell-aggregation assay.
Gene products: PTPRS

Annotated activities:
1. activity of PTPRS [RNAi, cell-based assay, confocal microscopy, over expression analysis: PMID 23345436]
   part of: synaptic membrane adhesion (occurs in hippocampal formation) [PMID 23345436]